flavin salvage

Organisms with evidence: Saccharomyces cerevisiae, Arabidopsis thaliana, Escherichia coli str. K-12 substr. MG1655, Bacillus subtilis, Homo sapiens, Methanocaldococcus jannaschii
Source: MetaCyc
The source copy stores no step order; order and directions below are inferred from shared metabolites.

Reactions in order:
1. ATP + riboflavin => FMN + ADP + H+ (EC 2.7.1.26; RIBOFLAVINKIN-RXN)
   enzyme: riboflavin kinase [Saccharomyces cerevisiae], encoded by FMN1 (YDR236C); located in mitochondrial inner membrane
   enzyme: riboflavin kinase [Arabidopsis thaliana], encoded by AT4G21470 (At4g21470)
   enzyme: riboflavin kinase [Escherichia coli], encoded by ribF (b0025); located in cytosol
   enzyme: riboflavin kinase [Bacillus subtilis], encoded by ribC (BSU16670)
   enzyme: riboflavin kinase [Homo sapiens], encoded by RFK (Q969G6)
2. FMN + ATP + H+ <=> FAD + diphosphate (EC 2.7.7.2; FADSYN-RXN)
   enzyme: FAD synthetase [Saccharomyces cerevisiae], encoded by FAD1 (YDL045C)
   enzyme: FMN adenylyltransferase [Bacillus subtilis], encoded by ribC (BSU16670)
   enzyme: FAD synthetase [Homo sapiens], encoded by FLAD1 (PP591)
   enzyme: FAD synthetase [Methanocaldococcus jannaschii], encoded by ribL (MJ1179); cofactors: Co2+; inhibited by diphosphate (competitive)
   enzyme: FMN adenylyltransferase [Escherichia coli], encoded by ribF (b0025); located in cytosol
   enzyme: FMN adenylyltransferase [Arabidopsis thaliana], encoded by AT4G21470 (At4g21470)

Genes (8): FMN1, AT4G21470, ribF, ribC, RFK, FAD1, FLAD1, ribL

Identifier: PWY66-366
Synonyms: riboflavin (vitamin B2) salvage
Pathway class: Flavin Biosynthesis
Expected taxonomic range: Eukaryota; Bacteria; Archaea
